palmitoyl[protein] hydrolase (type 2) (EC 3.1.2.22): catalytic mechanism

Palmitoyl protein thioesterase 2 (PPT2) is a lysosomal enzyme with thioesterase activity. It will remove palmitate from palmitoyl CoA but is unable to remove palmitate groups from several S-palmitoylated proteins; in this respect it differs from the closely related enzyme PPT1.
Reference protein: Lysosomal thioesterase PPT2, PPT2 (Q9UMR5) of Homo sapiens (Human)
Reaction: water (CHEBI:15377) + S-palmitoyl-L-cysteine residue (CHEBI:74151) => hexadecanoate (CHEBI:7896) + hydron (CHEBI:15378) + L-cysteine residue (CHEBI:29950)

Mechanism proposal 1 (rating 3 of 3): Like other alpha-beta hydrolases, PPT2 uses a Ser-His-Asp triad. Ser 111 acts as a nucleophile to attack the thioester carbonyl group, while His 283 deprotonates the attacking Ser 111 and Asp 228 functions to modify the pKa of His 283. The tetrahedral intermediate resulting from attack by Ser 111 is stabilised by an oxyanion hole composed of the backbone NH groups of Gln 112 and Leu 45. Collapse of the tetrahedral intermediate generates an acyl-enzyme intermediate, which is then hydrolysed by a water molecule that is deprotonated by His 283.
Step 1. His283 acts as a general base activating the Ser111 hydroxyl group for nucleophilic attack on the carbonyl carbon of the thio-ester bond. The third component of this catalytic triad- Asp228 acts to increase the basicity of the histidine. The oxyanion intermediate formed is stabilized by the amide groups of Gln112 and leu45.
Step 2. The tetrahedral intermediate collapses and cysteine is eliminated.
Step 3. His283 activates water for nucleophilic attack and another oxyanion intermediate is formed.
Step 4. The tetrahedral intermediate collapses and Ser111 is eliminated.
Chemical components: bimolecular nucleophilic addition, intermediate terminated, overall product formed, native state of enzyme regenerated, unimolecular elimination by the conjugate base, overall reactant used, intermediate formation, proton transfer
References: The Crystal Structure of Palmitoyl Protein Thioesterase-2 (PPT2) Reveals the Basis for Divergent Substrate Specificities of the Two Lysosomal Thioesterases, PPT1 and PPT2 (PMID:12855696)

Catalytic residues:
- Leu45 (Leu45 in PDB 1pja chain A, CATH 3.40.50.1820), main-N: electrostatic stabiliser
- Ser111 (Ser111 in PDB 1pja chain A, CATH 3.40.50.1820): covalently attached, nucleofuge, nucleophile, proton acceptor, proton donor
- Gln112 (Gln112 in PDB 1pja chain A, CATH 3.40.50.1820), main-N: electrostatic stabiliser
- Asp228 (Asp228 in PDB 1pja chain A, CATH 3.40.50.1820): electrostatic stabiliser, increase basicity
- His283 (His283 in PDB 1pja chain A, CATH 3.40.50.1820): proton acceptor, proton donor
